Hh signaling in mammals
Drugging the Cancer Stem Cell Compartment: Lessons Learned from the Hedgehog and Wnt Signal Transduction Pathways. Michael E. Dodge, et al. Annu Rev Pharmacol Toxicol. ;51:10.1146/annurev-pharmtox-010510-100558. PMC3827118, F2

Hh signaling in mammals. (a) Hh protein production. Autocatalytic cleavage of the Hh precursor protein yields a cholesterol-modified signaling peptide (HhN) that is further palmitoylated by Hh acyltransferase (Hhat). Lipophilic HhN released from the plasma membrane by Dispatched (Disp) is distributed to other cells. (b, c) Hh pathway response. The suppressive action of Patched 1 (Ptch1) on Smoothened (Smo) (b) is inhibited by binding of Hh to Ptch1, a 12-transmembrane protein with structural similarities to the resistance nodulation division (RND) family of small-molecule transporters (c). Smo controls activity of Ci/Gli transcription by regulating nuclear localization and proteolytic processing into repressor molecules, subsequent to Smo localization to the primary cilium. Suppressor of fused homolog (Sufu) appears to be the primary pathway suppressor in mammals, although its regulation by Smo has not been demonstrated. Abbreviations: GliR, glioma-associated oncogene family zinc finger, repressor domain; Hh, Hedgehog signaling molecule.

Text mining of the figure suggests these Homo sapiens genes: SMO, PTCH1, SUFU, HHAT
